# F10
Type: protein
Organism: Homo sapiens
Identifier: P00742
Protein name: Coagulation factor X

Curated causal relations that act on it:
1. F7 (Coagulation factor VII) up-regulates the activity of F10 by binding; acting in Factor FVIIa:TF.
  Evidence (PMID 29880919; Homo sapiens, blood plasma): TF has a high affinity for FVII and enables the trace levels (∼1% of the total FVII) of activated FVII (FVIIa) in the blood to cleave specific sites in the serine proteases FIX and FX, activating them into FIXa and FXa, respectively.
2. Factor FVIIa:TF (complex: F7, F3) up-regulates the activity of F10 by binding.
  Evidence (PMID 32665005; Homo sapiens, blood plasma): During vascular injury, TF is exposed to the blood, where it functions as a cofactor for the circulating zymogen factor VII (FVII). This TF:FVIIa complex can then bind and activate either factor IX (FIX) or factor X (FX), triggering a cascade that generates fibrin and activates platelets, resulting in a hemostatic plug at the site of injury.
3. GGCX (Vitamin K-dependent gamma-carboxylase) up-regulates the activity of F10 by carboxylation at Glu69 (CSYEEAReVFEDSDK), Glu59 (HLERECMeETCSYEE), Glu56 (KKGHLEReCMEETCS), Glu72 (EEAREVFeDSDKTNE), Glu47 (RANSFLEeMKKGHLE), Glu60 (LERECMEeTCSYEEA), Glu66 (EETCSYEeAREVFED), Glu65 (MEETCSYeEAREVFE), Glu54 (EMKKGHLeRECMEET), Glu46 (TRANSFLeEMKKGHL), Glu79 (EDSDKTNeFWNKYKD).
  Evidence (PMID 9538022; in vitro): This report describes the expression, purification, and characterization of a series of recombinant factor Xa variants bearing aspartate substitutions for each of the glutamate residues which normally undergo gamma-carboxylation.  We have produced fully active recombinant human factor Xa and demonstrated that gla residues 16, 26, and 29 are critical for normal activity of factor Xa. This observation suggests that, for wild-type r-fX expressed in HEK cells, carboxylation by the gamma-glutamyl carboxylase proceeds to completion once initiated;   11 amino terminal glutamic acid residues of fX which normally undergo gamma-carboxylation (glas 6, 7, 14, 16, 19, 20, 25, 26, 29, 32, 39).
  Evidence (PMID 31226734; Homo sapiens): Thus, vitamin K acts as a cofactor for GGCX via the vitamin K cycle and exerts physiological effects through its regulation of VKDPs [29]. More than 20 VKDPs have been found. Osteocalcin promotes bone formation, and blood coagulation factors II, VII, IX, and X activate blood coagulation. Matrix Gla protein suppresses cardiovascular calcification, and brain-expressed Gas 6 promotes neural differentiation [29]. GGCX is an enzyme that converts glutamic acid (Glu) residues to Gla residues, so that the Gla-containing proteins can exert various physiological actions such as blood coagulation and bone formation.
4. Factor VIIIa-IXa (complex: F8, F9) up-regulates the activity of F10 by cleavage.
  Evidence (PMID 25769543; Mus musculus, blood plasma): The present data point to key roles of FVIII and FIX in FX activation at the site of a platelet thrombus by supporting: (i) thrombin generation, (ii) thrombus growth and platelet phosphatidylserine exposure, and (iii) fibrin formation at the platelet surface. The likely mechanism is that tenase activity via FVIIIa and FIXa, which is confined to the sites of platelet thrombi, generates FXa that directly catalyzes the conversion of prothrombin into thrombin.
5. BMS-740808 (chemical) down-regulates F10 by chemical inhibition.
  Evidence (Other; Homo sapiens; Selleck)
6. apixaban (chemical) down-regulates F10 by chemical inhibition.
  Evidence (Other; Homo sapiens; Selleck)
7. betrixaban (chemical) down-regulates the activity of F10 by chemical inhibition.
  Evidence (PMID 19297154; in vitro): Discovery of betrixaban (PRT054021), N-(5-chloropyridin-2-yl)-2-(4-(N,N-dimethylcarbamimidoyl)benzamido)-5-methoxybenzamide, a highly potent, selective, and orally efficacious factor Xa inhibitor.
8. edoxaban (chemical) down-regulates the activity of F10 by chemical inhibition.
  Evidence (PMID 20503967; in vitro): Replacing the chloroindole P1 moiety of 100 with a 5-chloropyridin-2-yloxalamide group provided 101 (edoxaban, DU-176b). Compound 101 is a potent inhibitor of human FXa in vitro (FXa Ki = 0.56 nM), with >10 000-fold selectivity against relevant serine proteases, and demonstrated good anticoagulant activity (PT2× = 0.26 μM) and activity in various animal models of thrombosis, with minimal bleeding
9. rivaroxaban (chemical) down-regulates F10 by chemical inhibition.
  Evidence (Other; Homo sapiens; Selleck)
10. SERPINC1 (Antithrombin-III) down-regulates the activity of F10 by cleavage.
  Evidence (PMID 31030036): Antithrombin (AT), a member of the serine protease inhibitor (SERPIN) superfamily, is a major circulating inhibitor of blood coagulation proteases such as factor (F) IIa (known as thrombin), FXa and, to a lesser extent, FIXa, FXIa and FXIIa. SERPINC1, which encodes AT in humans, is located on chromosome 1q25.1